BioModels BIOMD0000000107: Novak1993 - Cell cycle M-phase control

Organism: Amphibia
Publication: PMID 8126097
Annotated as: Reactome REACT_152, GO:0000278

Novak1993 - Cell cycle M-phase control
The model reproduces Figure 9 of the paper. Please note that active MPF and cyclin concentrations in the paper are given relative to total cdc2 concentration (100nM). Active MPF (dimer_p) is the cyclin-cdc2 complex that is phosphorylated at Thr161. The earlier versions of the model was successfully tested on MathSBML and Jarnac, and the current version was checked in Copasi.
This model is described in the article:
Numerical analysis of a comprehensive model of M-phase control in Xenopus oocyte extracts and intact embryos.
Novak B, Tyson JJ.
J. Cell. Sci. 1993 Dec; 106 ( Pt 4): 1153-1168
Abstract:
To contribute to a deeper understanding of M-phase control in eukaryotic cells, we have constructed a model based on the biochemistry of M-phase promoting factor (MPF) in Xenopus oocyte extracts, where there is evidence for two positive feedback loops (MPF stimulates its own production by activating Cdc25 and inhibiting Wee1) and a negative feedback loop (MPF stimulates its own destruction by indirectly activating the ubiquitin pathway that degrades its cyclin subunit). To uncover the full dynamical possibilities of the control system, we translate the regulatory network into a set of differential equations and study these equations by graphical techniques and computer simulation. The positive feedback loops in the model account for thresholds and time lags in cyclin-induced and MPF-induced activation of MPF, and the model can be fitted quantitatively to these experimental observations. The negative feedback loop is consistent with observed time lags in MPF-induced cyclin degradation. Furthermore, our model indicates that there are two possible mechanisms for autonomous oscillations. One is driven by the positive feedback loops, resulting in phosphorylation and abrupt dephosphorylation of the Cdc2 subunit at an inhibitory tyrosine residue. These oscillations are typical of oocyte extracts. The other type is driven by the negative feedback loop, involving rapid cyclin turnover and negligible phosphorylation of the tyrosine residue of Cdc2. The early mitotic cycles of intact embryos exhibit such characteristics. In addition, by assuming that unreplicated DNA interferes with M-phase initiation by activating the phosphatases that oppose MPF in the positive feedback loops, we can simulate the effect of addition of sperm nuclei to oocyte extracts, and the lengthening of cycle times at the mid-blastula transition of intact embryos.

Compartments: cytoplasm (size 1) GO:0005737

Species
- cyclin: initial 100; InterPro IPR015454
- cyclin-cdc2 dimer: symbol dimer; initial 0; UniProt P35567 cdk1-a; InterPro IPR015454
- Thr161 phosphorylated dimer(active MPF): symbol dimer_p; initial 0; UniProt P35567 cdk1-a; InterPro IPR015454
- Tyr15 phosphorylated dimer: symbol p_dimer; initial 0; UniProt P35567 cdk1-a; InterPro IPR015454
- Thr161-Tyr15 phosphorylated dimer: symbol p_dimer_p; initial 0; UniProt P35567 cdk1-a; InterPro IPR015454
- phosphorylated cdc25: symbol cdc25_p; initial 0; UniProt P30311 cdc25-3
- phosphorylated wee1: symbol wee1_p; initial 0; UniProt P47817 wee2-a
- phosphorylated intermediary enzyme: symbol IE_p; initial 0
- ubiquitin conjugating enzyme: symbol UbE_star; initial 0; GO:0031371
- cdc2: initial 0; fixed; UniProt P35567 cdk1-a
- cdc25: initial 0; fixed; UniProt P30311 cdc25-3
- wee1: initial 0; fixed; UniProt P47817 wee2-a
- intermediary enzyme: symbol IE; initial 0; fixed
- ubiquitin conjugating enzyme: symbol UbE; initial 0; fixed; GO:0031371

Reactions
1. cyclin synthesis: (nothing) => cyclin
   rate = k1AA
   GO:0006412
2. cyclin degradation: cyclin => (nothing)
   rate = k2 * cyclin
   GO:0008054
3. cyclin-cdc2 dimer formation: cyclin + cdc2 => cyclin-cdc2 dimer
   rate = k3 * cyclin * cdc2
   GO:0030332
4. Thr161 dephosphorylation: Thr161 phosphorylated dimer(active MPF) => cyclin-cdc2 dimer
   rate = kinh * dimer_p
   GO:0045736
5. Tyr15 phosphorylation: cyclin-cdc2 dimer => Tyr15 phosphorylated dimer
   rate = kwee * dimer
   GO:0045736, Reactome REACT_6178, EC 2.7.10.2
6. Thr161 phosphorylation: cyclin-cdc2 dimer => Thr161 phosphorylated dimer(active MPF)
   rate = kcak * dimer
   GO:0045737
7. cyclin degradation: cyclin-cdc2 dimer => (nothing)
   rate = k2 * dimer
   GO:0008054
8. Tyr15 dephosphorylation: Tyr15 phosphorylated dimer => cyclin-cdc2 dimer
   rate = k25 * p_dimer
   GO:0045737, Reactome REACT_6257.1, EC 3.1.3.48
9. Thr161 phosphorylation: Tyr15 phosphorylated dimer => Thr161-Tyr15 phosphorylated dimer
   rate = kcak * p_dimer
   GO:0000079
10. cyclin degradation: Tyr15 phosphorylated dimer => (nothing)
   rate = k2 * p_dimer
   GO:0008054
11. Thr161 dephosphorylation: Thr161-Tyr15 phosphorylated dimer => Tyr15 phosphorylated dimer
   rate = kinh * p_dimer_p
   GO:0000079
12. Tyr15 phosphorylation: Thr161 phosphorylated dimer(active MPF) => Thr161-Tyr15 phosphorylated dimer
   modifier: wee1
   rate = kwee * dimer_p
   GO:0045736, Reactome REACT_6178, EC 2.7.10.2
13. Tyr15 dephosphorylation: Thr161-Tyr15 phosphorylated dimer => Thr161 phosphorylated dimer(active MPF)
   modifier: cdc25
   rate = k25 * p_dimer_p
   GO:0045737, Reactome REACT_6257.1, EC 3.1.3.48
14. cyclin degradation: Thr161-Tyr15 phosphorylated dimer => (nothing)
   rate = k2 * p_dimer_p
   GO:0008054
15. cyclin degradation: Thr161 phosphorylated dimer(active MPF) => (nothing)
   rate = k2 * dimer_p
   GO:0008054
16. cdc25 activation: cdc25 => phosphorylated cdc25
   modifier: Thr161 phosphorylated dimer(active MPF) (raises the rate)
   rate = ka * dimer_p * (total_cdc25 - cdc25_p) / (K_a + total_cdc25 - cdc25_p)
   GO:0004674, EC 2.7.11.22
17. cdc25 deactivation: phosphorylated cdc25 => cdc25
   rate = kbPPase * cdc25_p / (K_b + cdc25_p)
   GO:0044257
18. wee1 deactivation: wee1 => phosphorylated wee1
   modifier: Thr161 phosphorylated dimer(active MPF) (raises the rate)
   rate = ke * dimer_p * (total_wee1 - wee1_p) / (K_e + total_wee1 - wee1_p)
   EC 2.7.11.22, GO:0044257
19. wee1 activation: phosphorylated wee1 => wee1
   rate = kfPPase * wee1_p / (K_f + wee1_p)
20. intermediary enzyme activation: intermediary enzyme => phosphorylated intermediary enzyme
   modifier: Thr161 phosphorylated dimer(active MPF) (raises the rate)
   rate = kg * dimer_p * (total_IE - IE_p) / (K_g + total_IE - IE_p)
   EC 2.7.11.22
21. intermediary enzyme deactivation: phosphorylated intermediary enzyme => intermediary enzyme
   rate = khPPAse * IE_p / (K_h + IE_p)
   GO:0044257
22. ubiquitin conjugating enzyme activation: ubiquitin conjugating enzyme (UbE) => ubiquitin conjugating enzyme (UbE_star)
   modifier: phosphorylated intermediary enzyme (raises the rate)
   rate = kc * IE_p * (total_UbE - UbE_star) / (K_c + total_UbE - UbE_star)
23. ubiquitin conjugating enzyme deactivation: ubiquitin conjugating enzyme (UbE_star) => ubiquitin conjugating enzyme (UbE)
   rate = kd_anti_IE * UbE_star / (K_d + UbE_star)

Rules and equations
- cdc2 = total_cdc2 - (dimer + p_dimer + p_dimer_p + dimer_p)
- cdc25 = total_cdc25 - cdc25_p
- wee1 = total_wee1 - wee1_p
- IE = total_IE - IE_p
- UbE = total_UbE - UbE_star
- k25 = V25_prime * (total_cdc25 - cdc25_p) + V25_double_prime * cdc25_p
- kwee = Vwee_prime * wee1_p + Vwee_double_prime * (total_wee1 - wee1_p)
- k2 = V2_prime * (total_UbE - UbE_star) + V2_double_prime * UbE_star
- total_cyclin = cyclin + dimer + dimer_p + p_dimer + p_dimer_p
- Y15P = p_dimer + p_dimer_p

Parameters
total_cdc2 = 100; total_cdc25 = 1; total_wee1 = 1; total_IE = 1; total_UbE = 1; V25_prime = 0.1; V25_double_prime = 2; Vwee_prime = 0.1; Vwee_double_prime = 1; V2_prime = 0.015; V2_double_prime = 1; k1AA = 1
k3 = 0.01; kinh = 0.025; kcak = 0.25; ka = 0.01; K_a = 0.1; kbPPase = 0.125; K_b = 0.1; ke = 0.0133; K_e = 0.3; kfPPase = 0.1; K_f = 0.3; kg = 0.0065
K_g = 0.01; khPPAse = 0.087; K_h = 0.01; kc = 0.1; K_c = 0.01; kd_anti_IE = 0.095; K_d = 0.01